Iso-C7:0 ACP (cpd17014) in ModelSEED biochemistry

formula C7H13OX, charge 0, mass 114.0

Formed in:
- 2 NADPH + 3 H+ + Isovaleryl-CoA + Malonyl-acyl-carrierprotein- <=> H2O + 2 NADP + CoA + CO2 + Iso-C7:0 ACP (rxn13677, EC 2.3.1.41)
Consumed in:
- 6 NADPH + 6 H+ + 3 Malonyl-acyl-carrierprotein- + Iso-C7:0 ACP <=> 3 H2O + 6 NADP + 3 CO2 + 3 ACP + Iso-C13:0 ACP (rxn13666, EC 2.3.1.41)
- 8 NADPH + 8 H+ + 4 Malonyl-acyl-carrierprotein- + Iso-C7:0 ACP <=> 4 H2O + 8 NADP + 4 CO2 + 4 ACP + iso-C15:0 ACP (rxn13668, EC 2.3.1.41)
- 10 NADPH + 10 H+ + 5 Malonyl-acyl-carrierprotein- + Iso-C7:0 ACP <=> 5 H2O + 10 NADP + 5 CO2 + 5 ACP + Iso-C17:0 ACP (rxn13672, EC 2.3.1.41)